Protein: Rag1 (recombination activating 1)
Organism: Mus musculus
Source: PhosphoSitePlus regulatory sites
Protein type: DNA-binding; EC 3.1.-.-; EC 6.3.2.-; EC 6.3.2.19; Ligase; UBIQUITIN LIGASE; Ubiquitin conjugating system; Ubiquitin ligase
UniProt: P15919

Modified sites with a known effect (2):
- K233 ubiquitylation: QPNVQLSkKLKTVLN | domain RAG1_imp_bd | function: ubiquitination; enzymatic activity, induced | note: helps restrict RAG1 protein levels, but does not result in impaired B cell development and decreased Igh, Igk, Igl and Tcrb recombination (P326G mice).  ; autoubiquitylation; induces DNA cleavage by V(D)J recombination | PMID 26124138; 34402853
- S528 phosphorylation: PPLKNVSsRTDVGII | domain RAG1 | function: activity, induced | note: Phosphorylation at S528 activates V(D)J recombination. | PMID 23716691
